Why Does Piscirickettsia salmonis Break the Immunological Paradigm in Farmed Salmon? Biological Context to Understand the Relative Control of Piscirickettsiosis
Why Does Piscirickettsia salmonis Break the Immunological Paradigm in Farmed Salmon? Biological Context to Understand the Relative Control of Piscirickettsiosis. Marco Rozas-Serri. Front Immunol. 2022;13:856896. PMC8979166, F2

Schematic summary of the pathways used by P. salmonis to enter to the cell and the immune responses modulated. This information was consolidated with results descrbed in different in vitro and in vivo transcriptomic and proteomic studies. Phagocytosis, key in the life cycle of P. salmonis, is also its primary mode of pathogenesis. The interaction of P. salmonis with host cells has been described by different transcriptomic and proteomic studies in vitro and in vivo (–, , , , , –). P. salmonis infection consists of an early or vacuolization stage and a late or spreading stage. (1) Several studies have reported that the main route of entry of the bacterium into the fish is through the gills and skin and, to a much lesser extent, the oral route. (2) P. salmonis is internalized by clathrin-dependent endocytosis into phagocytic cells. Pilus proteins, beta-hemolysin, and the T6SS are a characteristic finding of the vacuolization stage. The transport of carbohydrates, amino acids, peptides, iron, and other nutrients is increased inside the PCVs. (3) Once inside, a major reorganization of the cytoskeleton occurs by altering actin filaments, tubulins, myosins, and septins, and P. salmonis simultaneously promotes an inactive GTPase state. P. salmonis induces a significant inhibition of the antioxidant response that would promote the generation of an oxidative niche. Overall, P. salmonis alters cytoskeletal remodeling, intracellular transport, organelle organization, vesicle and endosome trafficking and early endosomal components. The antigen recognition (LPS, flagellin, etc.) is conducted by macrophage and dendritic cell (DC) PRRs, such as TLR5, DC-SIGN or CD209, C-type lectin (CD299, Mincle), and NLR. DCs play an important role in the response to P. salmonis by modulating NF-kB activation, pathogen recognition, phagocytosis and the production of cytokines and chemokines led by the IFN-mediated response that promotes Th1 polarization of T cells. At the same time, to enhance its survival in infected cells, P. salmonis upregulates IL-10 but downregulates IL-12, which promotes Th1 polarization. P. salmonis induces flagellin-dependent activation of TLR5, resulting in TNFα, IL-1β and IL-8 production. P. salmonis promotes the expression of antimicrobial peptides, such as hepcidin and cathelicidin, and acute-phase components such as haptoglobin, hemoglobin, collectrins, mannose-bound protein C, complement components (C3, C6, C9) and CD163. All these findings confirm that P. salmonis creates a specific environment that promotes their survival and replication in macrophages. During the propagation stage, the size and number of P. salmonis cells and vesicles increase, and nutrient availability is restricted, initiating a stringent response. Biosynthetic processes are increased in both P. salmonis and host cells, as are iron acquisition, iron transporter proteins and acute-phase responses. Expression of Dot/Icm T4SS genes, toxins, effector proteins, mobilome, transposons, and phage-related proteins is increased, probably in preparation for exiting the cell. Many virulence factors upregulated in both infection stages correspond to plasmid-encoded proteins, which supports the hypothesis of the importance of P. salmonis plasmids in the infective process. P. salmonis modulates the immune response to intracellular pathogens by promoting cell cycle proliferation and suppressing apoptosis and by altering vesicle trafficking and paracellular permeability. P. salmonis alters peroxisome activity as part of its infection strategy, thereby inducing an altered cellular redox balance, inflammation, and immune response. Moreover, P. salmonis reduces the rate of protein degradation by the ubiquitin proteasome system related to the response to cellular and endoplasmic reticulum stress-associated unfolded proteins as a mechanism to increase its survival within host cells. (4) Processing and presentation of antigens. T cells recognize only antigen fragments that are bound to MHC-I or MHC-II on APCs. Antigens presented by MHC-I are processed through the proteasome and transferred to the endoplasmic reticulum by a transporter associated with antigen processing (TAP) where they associate with MHC-I and are finally transported to the cell membrane. MHC-II-presenting antigens are incorporated into cells by endocytosis, digested in lysosomes and loaded onto MHC-II molecules prior to migration to the cell surface. However, P. salmonis inhibits the MHC-I pathway (mhc1, cd8, tcra, tcrb gene underexpression) but activates the MHC-II pathway (mhc2, cd4), so its strategy is to evade the CD8+ T cell-mediated immune response. P. salmonis increases the expression of important co-stimulatory molecules on the macrophage surfaces (cd80/86, cd83) and reduces the expression of zbtb46, a transcriptional factor that inhibits APCs maturation (5) T cell activation and differentiation. CD4+ T helper cells can differentiate into Th1, Th2, Th17 and Treg populations, which play different roles in the immune response. IL-12 promotes the differentiation of CD4 cells into Th1 cells to eliminate intracellular pathogens, while IL-2, IL-4, IL-13A, and IL-10 promote the differentiation of Th2 cells in response to bacteria and extracellular parasites. However, P. salmonis promotes IFN-γ production but reduces IL-12 production, reduces the expression of Th1 polarization-specific transcription factors (tbet, eomes) and, while promoting granzyme A expression (gzma), reduces perforin (mpeg1) production. In addition, P. salmonis increases the expression of Treg polarization-specific transcription factor (foxp3) suggesting the activation of an immune tolerance response.

Automatic matches of the figure's words to Homo sapiens gene names (unchecked): C9, CXCR1, CD200, APC, STAT4, CD4, CD22, CD37
